Type: protein family
Organism: Homo sapiens

Targets:
1. [this protein family] up-regulates Excitatory_synaptic_transmission (phenotype) (indirect). PMID 24564659
2. [this protein family] up-regulates the activity of DLG4 by binding. PMID 11052931
3. [this protein family] up-regulates the quantity of CTTN by relocalization. PMID 14684878
4. [this protein family] up-regulates the quantity of calcium(2+) (small molecule) by relocalization. PMID 29953871

Regulator: NMDA
Identifier: SIGNOR-PF56
Members: GRIN2D, GRIN3B, GRIN1, GRIN2A, GRIN2B, GRIN2C, GRIN3A